Reaction: adenosine 3',5'-bisphosphate (MNXM1103458) + H(+) (MNXM1) + A47934 (MNXM735418) = 3'-phosphoadenylyl sulfate (MNXM1104555) + desulfo-A47934 (MNXM728816)
Mass and charge balanced.

The same reaction in each source database:
- Rhea: desulfo-A47934 + 3'-phosphoadenylyl sulfate = A47934 + adenosine 3',5'-bisphosphate + H(+)

Names: desulfo-A47934 sulfotransferase
EC numbers: 2.8.2.36 (desulfo-A47934 sulfotransferase)
Source identifiers: Rhea 40227
MetaNetX MNXR167766
